Organism: Homo sapiens

Causal relations, from stimulus to outcome:
- MTOR (Serine/threonine-protein kinase mTOR) is a component of mTORC2 (complex).
  Evidence (PMID 25628925; Homo sapiens): Depending on their binding partners and sensitivities to rapamycin, mtor resides in at least two distinct complexes, termed mtor complex 1 (mtorc1, containing raptor, fkbp12, pras40 and mlst8) and mtor complex 2 (mtorc2, containing rictor, sin1, protor and mlst8)
- Wnt (protein family: WNT10B, WNT7A, WNT9A, WNT9B, WNT11, WNT1, WNT2, WNT5A, WNT3, WNT3A, WNT4, WNT7B, WNT2B, WNT8B, WNT10A, WNT8A, WNT5B, WNT16, WNT6) [extracellular] up-regulates the activity of LPR5/6 (complex) [receptor] by binding.
  Evidence (PMID 23209147; Homo sapiens): FZD and LRP5/6 transduce Wnt signal via engaging downstream cytoplasmic components, among which two scaffolding proteins, Dishevelled and Axin, have prominent roles.
- ECM (stimulus) [extracellular] up-regulates A1/b1 integrin (complex) [receptor].
  Evidence (PMID 30889378; Homo sapiens): Upon binding to the extracellular matrix (ECM), the integrins organize the cytoskeleton and activate intracellular signaling, regulating complex cellular behaviors, including survival, proliferation, migration, and various cell fate transitions
- Starvation (stimulus) [extracellular] up-regulates AMPK (complex) (indirect).
  Evidence (PMID 23000343; Homo sapiens): Starvation-induced autophagy is regulated by mitochondrial reactive oxygen species leading to AMPK activationSTARV
- GPCR (protein family) [receptor] up-regulates the activity of GNA13 by binding.
  Evidence (PMID 31160049; Homo sapiens): Here we systematically quantified ligand-induced interactions between 148 GPCRs and all 11 unique G alpha subunit C-termini. For each receptor, we probed chimeric G alpha subunit activation via a transforming growth factor-alpha (TGF alpha) shedding response in HEK293 cells lacking endogenous Gq/11- and G12/13- signaling.   We defined positive coupling if any member of the subfamily scored LogRAi ≥ -1 and negative coupling if all of the members scored LogRAi < -1 (Figure 3A-B). ROC analysis gives AUC = 0.78 (Figure S4A) when considering high-confidence known coupling data and suggested a threshold of LogRAi ≥ -1.0 for defining true couplings.   The score associated to this interaction has a LogRAi ≥ -1.0.
- ABL1 (Tyrosine-protein kinase ABL1) up-regulates YAP1 [nuclear factor] by phosphorylation at Tyr407 (SGLSMSSySVPRTPD).
  Evidence (PMID 18280240; Homo sapiens): In this study, we show that c-abl directly phosphorylates yap1 at position y357 in response to dna damage. Tyrosine-phosphorylated yap1 is a more stable protein that displays higher affinity to p73 and selectively coactivates p73 proapoptotic target genes.
- CDK1 (Cyclin-dependent kinase 1) up-regulates the activity of YAP1 [nuclear factor] by phosphorylation at Ser367 (GTQNPVSsPGMSQEL), Thr143 (AVSPGTLtPTGVVSG), Ser138 (SLQLGAVsPGTLTPT).
  Evidence (PMID 26933062): Our evidence suggested that these YAP sites (Ser138, Thr143, and Ser367) were CDK1 phosphorylation sites. These data demonstrate that the YAP phosphorylation sites Ser138, Thr143, and Ser367 are important for proper mitosis and cytokinesis.
- YES1 (Tyrosine-protein kinase Yes) up-regulates the activity of YAP1 [nuclear factor] by phosphorylation at Tyr391 (PFLNSGTyHSRDEST), Tyr407 (SGLSMSSySVPRTPD).
  Evidence (PMID 35041461; Homo sapiens, hepatoma cell line): Yes directly phosphorylates YAP and TAZ, resulting in their increased nuclear localization and transcriptional activity.Analysis by mass spectrometry identified Tyr391 and Tyr407 as the two phosphorylation sites of YAP, whereas Tyr305 was the sole phosphorylated residue of TAZ (Fig. 5F and fig. S4, A to C).
- YES1 up-regulates the activity of WWTR1 [nuclear factor] by phosphorylation at Tyr305 (PFLNGGPyHSREQST).
  Evidence (PMID 35041461; Homo sapiens, hepatoma cell line): Yes directly phosphorylates YAP and TAZ, resulting in their increased nuclear localization and transcriptional activity.Analysis by mass spectrometry identified Tyr391 and Tyr407 as the two phosphorylation sites of YAP, whereas Tyr305 was the sole phosphorylated residue of TAZ (Fig. 5F and fig. S4, A to C).
- SRC (Proto-oncogene tyrosine-protein kinase Src) up-regulates the activity of YAP1 by phosphorylation at Tyr357 (SGLSMSSySVPRTPD), Tyr394 (QQNRFPDyLEAIPGT), Tyr341 (PFLNSGTyHSRDEST).
  Evidence (PMID 27013234; Mus musculus; done): We found that YAP1, the pivotal effector of the Hippo signaling pathway, is a direct SRC phosphorylation target, and YAP1 phosphorylation at three sites in its transcription activation domain is necessary for SRC-YAP1-mediated transformation.
- CTNNA1 (Catenin alpha-1) down-regulates YAP1 [nuclear factor] by binding.
  Evidence (PMID 23431053; Homo sapiens): The trimeric complex of alfa-catenin, 14-3-3, and yap sequesters yap at ajs and prevents yap dephosphorylation/activation.
- NF2 (Merlin) up-regulates the activity of LATS1/2 (protein family) by binding.
  Evidence (PMID 33058421; Homo sapiens): The Hippo pathway tumor suppressor Merlin/NF2 is known to be regulated by phosphorylation. Here, the E3 ubiquitin ligase NEDD4L is shown to promote Hippo pathway activation via ubiquitination of Merlin.
- CSNK1D (Casein kinase I isoform delta) down-regulates YAP1 [nuclear factor] by phosphorylation at Ser403 (ESTDSGLsMSSYSVP), Ser400 (SRDESTDsGLSMSSY); target modified by phosphorylation:Ser127.
  Evidence (PMID 24715453; Homo sapiens): LATS1/2-mediated phosphorylation of a conserved serine in this region (Ser311 in human TAZ; Ser397 in human YAP) primes for further phosphorylation by CK1_/_ kinases (Ser314 on human TAZ; Ser400/403 in human YAP)
- CSNK1D down-regulates WWTR1 [nuclear factor] by phosphorylation at Ser314 (SREQSTDsGLGLGCY).
  Evidence (PMID 24715453; Homo sapiens): LATS1/2-mediated phosphorylation of a conserved serine in this region (Ser311 in human TAZ; Ser397 in human YAP) primes for further phosphorylation by CK1_/_ kinases (Ser314 on human TAZ; Ser400/403 in human YAP)
- CDK8 (Cyclin-dependent kinase 8) up-regulates the activity of YAP1 [nuclear factor] by phosphorylation at Ser289 (PPPLAPQsPQGGVMG), Thr119 (AGTAGALtPQHVRAH), Ser128 (QHVRAHSsPASLQLG), Ser367 (GTQNPVSsPGMSQEL).
  Evidence (PMID 29967145; in vitro): CDK8 phosphorylates YAP and promotes its activation. Of interest, mutating four amino acid positions (T119, S128, S289, and S367) to alanines (YAP-4A) completely blocked phosphorylation (Fig. 6J), suggesting that CDK8 phosphorylates these sites in YAP in vitro.
- CSNK1E (Casein kinase I isoform epsilon) down-regulates YAP1 [nuclear factor] by phosphorylation at Ser403 (ESTDSGLsMSSYSVP), Ser400 (SRDESTDsGLSMSSY); target modified by phosphorylation:Ser127.
  Evidence (PMID 23431053; Homo sapiens): Phosphorylation of YAP (S381) and TAZ (S311) by Lats1/2 primes subsequent phosphorylation events by Casein Kinase 1 (CK1d/e); this sequential phosphorylation results in recruitment of b-transducin repeat-containing proteins (b-TRCP; a subunit of the SCF ubiquitin E3 ligase) and consequently leads to degradation of YAP/TAZ
  Evidence (PMID 24715453; Homo sapiens): LATS1/2-mediated phosphorylation of a conserved serine in this region (Ser311 in human TAZ; Ser397 in human YAP) primes for further phosphorylation by CK1_/_ kinases (Ser314 on human TAZ; Ser400/403 in human YAP)
- CSNK1E down-regulates WWTR1 [nuclear factor] by phosphorylation at Ser314 (SREQSTDsGLGLGCY).
  Evidence (PMID 24715453; Homo sapiens): LATS1/2-mediated phosphorylation of a conserved serine in this region (Ser311 in human TAZ; Ser397 in human YAP) primes for further phosphorylation by CK1_/_ kinases (Ser314 on human TAZ; Ser400/403 in human YAP)
- GSK3B (Glycogen synthase kinase-3 beta) destabilizes WWTR1 [nuclear factor] by phosphorylation at Ser58 (SFFKEPDsGSHSRQS), Ser62 (EPDSGSHsRQSSTDS).
  Evidence (PMID 22692215; Homo sapiens, HEK-293T cell): GSK3 destabilizes TAZ. TAZS58A/S62A but not the TAZ S66A mutant diminished phos- phorylation by GSK3 , suggesting that Ser-58 and Ser-62 are important for GSK3  phosphorylation, whereas the Ser-66 is not (Fig. 4D).
- PPP2CA (Serine/threonine-protein phosphatase 2A catalytic subunit alpha isoform) down-regulates STK3/4 (protein family) by dephosphorylation.
  Evidence (PMID 23431053; Homo sapiens; inferred from 70% of family members): Rassf1a apparently protects mst1/2 against inactivation by pp2a, the phosphatases that dephosphorylate the stimulatory thr-183 and thr-180 of mst1 andmst2, respectively.
- STK11 (Serine/threonine-protein kinase STK11) up-regulates AMPK (complex) by phosphorylation.
  Evidence (PMID 14976552; Homo sapiens): We demonstrated that lkb1 phosphorylates ampk on the activation loop threonine (thr172) within the catalytic subunit and activates ampk in vitro. Here, we have investigated whether lkb1 corresponds to the major ampkk activity present in cell extracts. Ampkk purified from rat liver corresponds to lkb1, and blocking lkb1 activity in cells abolishes ampk activation in response to different stimuli
- AMOT (Angiomotin) down-regulates the activity of YAP/TAZ (protein family) by binding.
  Evidence (PMID 21205866; Homo sapiens): AMOT inhibits YAP/TAZ by regulating YAP/TAZ localization via physical interaction and promoting YAP/TAZ phosphorylation by the Hippo pathway.
- NUAK2 (NUAK family SNF1-like kinase 2) down-regulates LATS1 by phosphorylation at Ser464 (NIPVRSNsFNNPLGN).
  Evidence (PMID 19927127; Homo sapiens): Phosphorylation at ser-464 by nuak1 and nuak2 leads to decreased protein level and is required to regulate cellular senescence and cellular ploidy
- SAV1 (Protein salvador homolog 1) up-regulates the activity of STK3/4 (protein family) by binding.
  Evidence (PMID 19212654; Homo sapiens, HEK-293 cell): The human WW45 protein enhances MST1-mediated apoptosis in vivo In this model, hWW45 binds both MST1 and LATS through its coiled-coil domains and WW domains, respectively, and facilitates the phosphorylation of LATS by MST1. This model could explain the enhanced apoptotic efficacy of MST1 with the over-expression of hWW45 and the attenuated MST1-induced apoptosis with the down-regulation of endogenous hWW45.
- NLK (Serine/threonine-protein kinase NLK) up-regulates the activity of YAP1 [nuclear factor] by phosphorylation at Ser128 (QHVRAHSsPASLQLG).
  Evidence (PMID 27979971; Homo sapiens, HEK-293 cell; done): Here, we report that osmotic stress stimulates transient YAP nuclear localization and increases YAP activity even when YAP Ser127 is phosphorylated. Osmotic stress acts via the NLK kinase to induce YAP Ser128 phosphorylation. Phosphorylation of YAP at Ser128 interferes with its ability to bind to 14-3-3, resulting in YAP nuclear accumulation and induction of downstream target gene expression.
- TSC (complex: TSC2, TSC1) down-regulates the activity of RHEB as a GTPase-activating protein.
  Evidence (PMID 15340059; Homo sapiens): Tsc2 functions as a gap to inhibit rheb activity. Tsc2 displays gap (gtpase-activating protein) activity specifically towards the small g protein rheb and inhibits its ability to stimulate the mtor signaling pathway. It has recently been shown that tsc2 has gtpase-activating protein (gap) activity towards the ras family small gtpase rheb (ras homolog enriched in brain), and tsc1/2 antagonizes the mtor signaling pathway via stimulation of gtp hydrolysis of rheb.
- SCF-betaTRCP (complex: SKP1, CUL1, BTRC) destabilizes YAP/TAZ (protein family) by ubiquitination.
  Evidence (PMID 23431053; Homo sapiens): Phosphorylation of YAP (S381) and TAZ (S311) by Lats1/2 primes subsequent phosphorylation events by casein kinase 1 (CK1d/e); this sequential phosphorylation results in recruitment of b-transducin repeat-containing proteins (b-TRCP; a subunit of the SCF ubiquitin E3 ligase) and consequently leads to degradation of YAP/TAZ
- JNK (protein family: MAPK8, MAPK9, MAPK10) up-regulates the activity of YAP1 [nuclear factor] by phosphorylation at Ser138 (SLQLGAVsPGTLTPT), Ser400 (SRDESTDsGLSMSSY), Thr119 (AGTAGALtPQHVRAH), Ser367 (GTQNPVSsPGMSQEL), Thr154 (VVSGPAAtPTAQHLR).
  Evidence (PMID 21364637; Homo sapiens, U2-OS cell): JNK phosphorylates YAP on multiple sites. The wild-type YAP (WT) and five mutant (T119A, S138A, T154A, S317A and T362A) Flag–YAP constructs were each transfected into U2OS cells
- TAOK (protein family: TAOK1, TAOK3, TAOK2) up-regulates the activity of STK3/4 (protein family) by phosphorylation.
  Evidence (PMID 23431053; Homo sapiens): The thousand-and-one (TAO) amino acids kinase or TAOK1 – 3 has been shown to directly phosphorylate and activate Hpo or MST1/2.
- AKT (protein family: AKT1, AKT2, AKT3) down-regulates YAP1 [nuclear factor] by phosphorylation at Ser127 (PQHVRAHsSPASLQL).
  Evidence (PMID 12535517; Homo sapiens): One protein that associates with 14-3-3 in an akt-dependent manner is shown here to be the yes-associated protein (yap), which is phosphorylated by akt at serine 127, leading to binding to 14-3-3. Akt promotes yap localization to the cytoplasm, resulting in loss from the nucleus where it functions as a coactivator of transcription factors including p73.
- 14-3-3 (protein family: YWHAQ, YWHAB, SFN, YWHAG, YWHAE, YWHAZ, YWHAH) down-regulates WWTR1 [nuclear factor] by binding.
  Evidence (PMID 21084559; Homo sapiens): Phosphorylation of yap ser127 and of the corresponding sites in yki and taz generates a protein-binding motif for the 14-3-3 family proteins, which, upon binding by a 14-3-3 protein, leads to their cytoplasmic retention.
- 14-3-3 (protein family) down-regulates YAP1 [nuclear factor] by binding.
  Evidence (PMID 21084559; Homo sapiens): Phosphorylation of yap ser127 and of the corresponding sites in yki and taz generates a protein-binding motif for the 14-3-3 family proteins, which, upon binding by a 14-3-3 protein, leads to their cytoplasmic retention. One protein that associates with 14-3-3 in an akt-dependent manner is shown here to be the yes-associated protein (yap), which is phosphorylated by akt at serine 127, leading to binding to 14-3-3. Akt promotes yap localization to the cytoplasm, resulting in loss from the nucleus where it functions as a coactivator of transcription factors including p73.
  Evidence (PMID 12535517; Chlorocebus aethiops, COS cell): One protein that associates with 14-3-3 in an akt-dependent manner is shown here to be the yes-associated protein (yap), which is phosphorylated by akt at serine 127, leading to binding to 14-3-3. Akt promotes yap localization to the cytoplasm, resulting in loss from the nucleus where it functions as a coactivator of transcription factors including p73.
- A1/b1 integrin (complex: ITGB1, ITGA1) [receptor] up-regulates the activity of PTK2 (indirect).
  Evidence (PMID 15688067; Homo sapiens): Focal adhesion kinase (FAK) is activated by growth factors and integrins during migration, and functions as a receptor-proximal regulator of cell motility. At contacts between cells and the extracellular matrix, FAK functions as an adaptor protein to recruit other focal contact proteins or their regulators, which affects the assembly or disassembly of focal contacts. Whereas it was first hypothesized that FAK might bind directly to the cytoplasmic tails of integrins, accumulated evidence supports an indirect association of FAK with integrins through binding to integrin-associated proteins such as paxillin and talin.
- LPR5/6 (complex: LRP5, LRP6) [receptor] down-regulates the activity of GSK3B/Axin/APC (complex) by binding.
  Evidence (PMID 19107203; Homo sapiens; PPPSPxS motif in LRP6/5 must be phosphorylated.): These observations demonstrate that phosphorylated lrp6/5 both recruits and directly inhibits gsk3beta using two distinct portions of its cytoplasmic sequence. binding of wnts to the coreceptors frizzled and lrp6/5 leads to phosphorylation of pppspxs motifs in the lrp6/5 intracellular region and the inhibition of gsk3beta bound to the scaffold protein axin.
- LATS1 (Serine/threonine-protein kinase LATS1) destabilizes YAP1 [nuclear factor] by phosphorylation at Ser397 (TYHSRDEsTDSGLSM).
  Evidence (PMID 20048001; Homo sapiens, HEK-293 cell): We show that YAP is phosphorylated by Lats on Ser 381 in one of the HXRXXS motifs, and this phosphorylation provides the priming signal for CK1delta/epsilon to phosphorylate a phosphodegron in YAP. The phosphorylated phosphodegron recruits beta-TRCP, leading to YAP ubiquitination and degradation under conditions of elevated Hippo pathway activity, such as cell contact inhibition
- LATS1 down-regulates YAP1 [nuclear factor] by phosphorylation at Ser127 (PQHVRAHsSPASLQL).
  Evidence (PMID 22658639; Homo sapiens): In response to high cell densities, activated LATS1/2 phosphorylates the WW-domain containing transcriptional co-activators YAP at Ser127 and TAZ at Ser89, promoting 14-3-3 binding and thereby inhibiting their translocation into the nucleus.
- GNA13 (Guanine nucleotide-binding protein subunit alpha-13) up-regulates RHOA by binding.
  Evidence (PMID 23450633; Homo sapiens): Ga12/13 recruitment of rho-gefs causes rhoa activation and f-actin assembly, which promotes lats1/lat2 inactivation by an unknown, but myosin-independent mechanism.
- RHEB (GTP-binding protein Rheb) up-regulates the activity of MTOR by binding.
  Evidence (PMID 15854902; Homo sapiens, HEK-293 cell): Rheb binds and regulates the mTOR kinase.
- AMPK (complex: PRKAB2, PRKAG1, PRKAA2, PRKAA1, PRKAG3, PRKAG2, PRKAB1) down-regulates the activity of YAP1 [nuclear factor] by phosphorylation at Ser94 (RLRKLPDsFFKPPEP).
  Evidence (PMID 25751140; Homo sapiens, HEK-293T cell): Moreover, AMPK directly phosphorylates YAP Ser 94, a residue essential for the interaction with TEAD, thus disrupting the YAP-TEAD interaction.
- YAP/TAZ (protein family) up-regulates the activity of RUNX1 [nuclear factor] by binding.
  Evidence (PMID 25287865; Homo sapiens): The WW domains are essential for YAP-induced cell proliferation (261) and mediate binding of YAP/TAZ to PPxY motif-containing transcription factors such as RUNX, p73, and the cytoplasmic domain of ERBB4 or with the transcriptional cofactor WBP2
- YAP/TAZ (protein family) up-regulates the activity of RUNX2 [nuclear factor] by binding.
  Evidence (PMID 25287865; Homo sapiens): The WW domains are essential for YAP-induced cell proliferation (261) and mediate binding of YAP/TAZ to PPxY motif-containing transcription factors such as RUNX, p73, and the cytoplasmic domain of ERBB4 or with the transcriptional cofactor WBP2
- YAP/TAZ (protein family) up-regulates the activity of SMAD3 by binding.
  Evidence (PMID 25287865; Homo sapiens): YAP and TAZ were repeatedly isolated as binding proteins for Smads, key transducer of the TGF- and BMP signaling pathways (2, 207, 208). Cytoplasmic YAP/TAZ participate in Smad2/3 cytoplasmic retention, even overruling the ef- fects of high levels of TGF- ligands
- YAP/TAZ (protein family) down-regulates Apoptosis (phenotype) (indirect).
  Evidence (PMID 23075495; Homo sapiens): YAP and TAZ are two main downstream effectors of the Hippo pathway, and they function as transcription co-activators to promote cell proliferation and inhibit apoptosis.
- YAP/TAZ (protein family) up-regulates the activity of SMAD2 by binding.
  Evidence (PMID 25287865; Homo sapiens): YAP and TAZ were repeatedly isolated as binding proteins for Smads, key transducer of the TGF- and BMP signaling pathways (2, 207, 208). Cytoplasmic YAP/TAZ participate in Smad2/3 cytoplasmic retention, even overruling the ef- fects of high levels of TGF- ligands
- YAP/TAZ (protein family) up-regulates the activity of WBP2 by binding.
  Evidence (PMID 25287865; Homo sapiens): The WW domains are essential for YAP-induced cell proliferation (261) and mediate binding of YAP/TAZ to PPxY motif-containing transcription factors such as RUNX, p73, and the cytoplasmic domain of ERBB4 or with the transcriptional cofactor WBP2
- YAP/TAZ (protein family) up-regulates the activity of TEAD (protein family) [nuclear factor] by binding.
  Evidence (PMID 23431053; Homo sapiens): YAP/TAZ do not contain intrinsic DNA-binding domains but instead bind to the promoters of target genes by interacting with DNA-binding transcription factors. YAP/TAZ mainly bind to the transcription factors TEAD1–4 to regulate genes involved in cell proliferation and cell death
- YAP/TAZ (protein family) down-regulates the activity of DDX17 by binding.
  Evidence (PMID 26045258; Homo sapiens): In addition, nuclear YAP has also been found to regulate miRNA processing. Nuclear YAP/TAZ bind and sequester DEAD box helicase 17 (DDX17) (also known as p72) to repress its association with Microprocessor, a complex that regulates miRNA processing (Figure 3B).
- YAP/TAZ (protein family) up-regulates Proliferation (phenotype) (indirect).
  Evidence (PMID 23075495; Homo sapiens): YAP and TAZ are two main downstream effectors of the Hippo pathway, and they function as transcription co-activators to promote cell proliferation and inhibit apoptosis.
- YAP/TAZ (protein family) up-regulates the activity of TP73 [nuclear factor] by binding.
  Evidence (PMID 25287865; Homo sapiens): The WW domains are essential for YAP-induced cell proliferation (261) and mediate binding of YAP/TAZ to PPxY motif-containing transcription factors such as RUNX, p73, and the cytoplasmic domain of ERBB4 or with the transcriptional cofactor WBP2
- YAP/TAZ (protein family) up-regulates the activity of ERBB4 [receptor] by binding.
  Evidence (PMID 25287865; Homo sapiens): The WW domains are essential for YAP-induced cell proliferation (261) and mediate binding of YAP/TAZ to PPxY motif-containing transcription factors such as RUNX, p73, and the cytoplasmic domain of ERBB4 or with the transcriptional cofactor WBP2
- STK3/4 (protein family: STK4, STK3) up-regulates the activity of Mob1 (protein family) by phosphorylation.
  Evidence (PMID 23431053; Homo sapiens): Mob1, when phosphorylated by MST1/2, binds to the autoinhibitory motif in Lats1/2, which in turn leads to the phosphorylation of the Lats activation loop (Lats1 S909 and Lats2 S872) and thereby an increase of their kinase activity
- LATS1/2 (protein family: LATS1, LATS2) down-regulates the activity of YAP1 [nuclear factor] by phosphorylation at Ser127 (PQHVRAHsSPASLQL).
  Evidence (PMID 22658639; Homo sapiens): In response to high cell densities, activated LATS1/2 phosphorylates the WW-domain containing transcriptional co-activators YAP at Ser127 and TAZ at Ser89, promoting 14-3-3 binding and thereby inhibiting their translocation into the nucleus.
- LATS1/2 (protein family) down-regulates the activity of WWTR1 [nuclear factor] by phosphorylation at Ser89 (AQHVRSHsSPASLQL).
  Evidence (PMID 22658639; Homo sapiens): In response to high cell densities, activated LATS1/2 phosphorylates the WW-domain containing transcriptional co-activators YAP at Ser127 and TAZ at Ser89, promoting 14-3-3 binding and thereby inhibiting their translocation into the nucleus.
- LATS1/2 (protein family) destabilizes YAP1 [nuclear factor] by phosphorylation at Ser397 (TYHSRDEsTDSGLSM).
  Evidence (PMID 20048001; Homo sapiens, HEK-293 cell): We show that YAP is phosphorylated by Lats on Ser 381 in one of the HXRXXS motifs, and this phosphorylation provides the priming signal for CK1delta/epsilon to phosphorylate a phosphodegron in YAP. The phosphorylated phosphodegron recruits beta-TRCP, leading to YAP ubiquitination and degradation under conditions of elevated Hippo pathway activity, such as cell contact inhibition
- YAP1 (Transcriptional coactivator YAP1) [nuclear factor] up-regulates YAP/TAZ (protein family).
  Evidence (PMID 30224758): The transcription coactivators YAP/TAZ are ideal candidates to mediate cancer-specific transcriptional addictions. In fact, YAP/TAZ are genetically dispensable for homeostasis in many adult tissues9–17 while YAP/TAZ activation is a hallmark of many human malignancies13,17–19. Here we show that tumor transcriptional dependencies in fact overlap with tumor reliance on YAP/TAZ.
- WWTR1 (WW domain-containing transcription regulator protein 1) [nuclear factor] up-regulates YAP/TAZ (protein family).
  Evidence (PMID 30224758): The transcription coactivators YAP/TAZ are ideal candidates to mediate cancer-specific transcriptional addictions. In fact, YAP/TAZ are genetically dispensable for homeostasis in many adult tissues9–17 while YAP/TAZ activation is a hallmark of many human malignancies13,17–19. Here we show that tumor transcriptional dependencies in fact overlap with tumor reliance on YAP/TAZ.
- RHOA (Transforming protein RhoA) up-regulates F-actin_assembly (phenotype) (indirect).
  Evidence (PMID 23450633; Homo sapiens): Ga12/13 recruitment of rho-gefs causes rhoa activation and f-actin assembly, which promotes lats1/lat2 inactivation by an unknown, but myosin-independent mechanism.
- PTK2 (Focal adhesion kinase 1) down-regulates the activity of ACTN1 by phosphorylation at Tyr12 (DSQQTNDyMQPEEDW).
  Evidence (PMID 11369769; Chlorocebus aethiops, COS cell): The cytoskeletal/non-muscle isoform of alpha-actinin is phosphorylated on its actin-binding domain by the focal adhesion kinase tyrosine 12 is the site of phosphorylation. The wild type recombinant protein was not phosphorylated in cells lacking the focal adhesion kinase (fak).Tyrosine phosphorylation reduced the amount of alpha-actinin that cosedimented with actin filaments.
- DDX17 (Probable ATP-dependent RNA helicase DDX17) up-regulates the activity of Microprocessor complex (complex) by binding.
  Evidence (PMID 26045258; Homo sapiens): In addition, nuclear YAP has also been found to regulate miRNA processing. Nuclear YAP/TAZ bind and sequester DEAD box helicase 17 (DDX17) (also known as p72) to repress its association with Microprocessor, a complex that regulates miRNA processing (Figure 3B).
- GSK3B/Axin/APC (complex: AXIN1, APC, GSK3B) down-regulates the activity of CTNNB1 by phosphorylation at Ser33 (QQQSYLDsGIHSGAT).
  Evidence (PMID 19303846; Homo sapiens, neuron, brain): GSK3β regulates β-catenin stability by phosphorylating serine and threonine residues (Ser33/37 and Thr41) important for targeting β-catenin for ubiquitin-dependent proteasomal degradation
- Mob1 (protein family: MOB1B, MOB1A) up-regulates the activity of LATS1/2 (protein family) by binding.
  Evidence (PMID 21084559; Homo sapiens): Lats1/2 are activated by association with the highly homologous scaffold proteins mps one binder kinase activator-like 1a (mobkl1a) and 1b (mobkl1b), which are collectively referred to as mob1.
- TP73 (Tumor protein p73) [nuclear factor] up-regulates Apoptosis (phenotype) (indirect).
  Evidence (PMID 17700533; Homo sapiens): Like p53, its homolog p73 transactivates proapoptotic genes and induces cell death.
- TEAD (protein family: TEAD1, TEAD4, TEAD2, TEAD3) [nuclear factor] up-regulates the activity of AP1 (complex) [nuclear factor] by binding.
  Evidence (PMID 26258633; Homo sapiens): YAP/TAZ/TEAD and AP-1 form a complex that synergistically activates target genes directly involved in the control of S-phase entry and mitosis.
- ACTN1 (Alpha-actinin-1) stabilizes F-actin_assembly (phenotype) by binding.
  Evidence (PMID 27871158; Homo sapiens): Actin exists in polymer where filamin and α-actinin act as cross-linkers with approximately 1:10 ratios
- CTNNB1 (Catenin beta-1) down-regulates the activity of YAP/TAZ (protein family) by binding.
  Evidence (PMID 24976009; Homo sapiens): YAP/TAZ Are Transcriptionally Inactivated by Sequestration in the Destruction Complex. YAP and TAZ Are Sequestered in the Cytoplasm by the β-Catenin Destruction Complex. This analysis revealed that Axin1 not only bound established elements of the destruction complex (such as GSK3β, β-catenin and β-TrCP) but, remarkably, also strongly associated to endogenous YAP and TAZ (Figure 1A). To further confirm YAP/TAZ association to the destruction complex, we carried out immunoprecipitations for endogenous YAP/TAZ from extracts of control or Axin1/2-depleted HEK293 cells. As shown in Figure 1B, YAP and TAZ associate with endogenous Axin1, β-catenin, GSK3, and β-TrCP. mplex
- mTORC2 (complex: MTOR, EEF1A1, PRR5, RICTOR, DEPTOR, MLST8) up-regulates the activity of YAP1 [nuclear factor] by phosphorylation at Ser436 (INQSTLPsQQNRFPD).
  Evidence (PMID 34343821; Homo sapiens, U-87MG cell): Here we report the ability of mTORC2 to directly phosphorylate YAP at serine 436 (Ser436) positively regulating YAP activity.
- Microprocessor complex (complex: DGCR8, DROSHA) up-regulates NcRNA_processing (phenotype) (indirect).
  Evidence (PMID 24581491): Microprocessor minimally comprises the ribonuclease DROSHA and its double-stranded RNA-binding partner DGCR8 (Denli et al., 2004; Gregory et al., 2004). Microprocessor recognizes pri-miRNA through the stem-loop (Zeng et al., 2005) and the stem-loop-ssRNA junction (Han et al., 2006), and cleaves both the 5′ and 3′ flanking segments to generate pre-miRNA.
- AP1 (complex: FOS, JUN) [nuclear factor] up-regulates Proliferation (phenotype) (indirect).
  Evidence (PMID 9878062; Homo sapiens): AP‐1 proteins, including c‐Fos and c‐Jun, are prominent nuclear targets of growth factor induced signaling, making AP‐1 a candidate nuclear effector of growth factor induced proliferation.
- F-actin_assembly (phenotype) down-regulates LATS1/2 (protein family) (indirect).
  Evidence (PMID 23450633; Homo sapiens; inferred from 70% of family members): Ga12/13 recruitment of rho-gefs causes rhoa activation and f-actin assembly, which promotes lats1/lat2 inactivation by an unknown, but myosin-independent mechanism.

Genes: ABL1, ACTN1, AKT1, AKT2, AKT3, AMOT, APC, AXIN1, BTRC, CDK1, CDK8, CSNK1D, CSNK1E, CTNNA1, CTNNB1, CUL1, DDX17, DEPTOR, DGCR8, DROSHA, EEF1A1, ERBB4, FOS, GNA13, GSK3B, ITGA1, ITGB1, JUN, LATS1, LATS2, LRP5, LRP6, MAPK10, MAPK8, MAPK9, MLST8, MOB1A, MOB1B, MTOR, NF2, NLK, NUAK2, PPP2CA, PRKAA1, PRKAA2, PRKAB1, PRKAB2, PRKAG1, PRKAG2, PRKAG3, PRR5, PTK2, RHEB, RHOA, RICTOR, RUNX1, RUNX2, SAV1, SFN, SKP1, SMAD2, SMAD3, SRC, STK11, STK3, STK4, TAOK1, TAOK2, TAOK3, TEAD1, TEAD2, TEAD3, TEAD4, TP73, TSC1, TSC2, WBP2, WNT1, WNT10A, WNT10B, WNT11, WNT16, WNT2, WNT2B, WNT3, WNT3A, WNT4, WNT5A, WNT5B, WNT6, WNT7A, WNT7B, WNT8A, WNT8B, WNT9A, WNT9B, WWTR1, YAP1, YES1, YWHAB, YWHAE, YWHAG, YWHAH, YWHAQ, YWHAZ

Pathway: YAP/TAZ regulation
SIGNOR pathway: SIGNOR-YTS

The YAP/TAZ pathway acts as a binary switch controlled by the Hippo kinase cascade. When Hippo is on — triggered by high cell density, cell-cell contacts, or stress signals — MST1/2 phosphorylates and activates LATS1/2, which in turn phosphorylates YAP/TAZ. Phosphorylated YAP/TAZ are sequestered in the cytoplasm by 14-3-3 proteins and subsequently degraded by the proteasome, halting growth. When Hippo is off — in response to low cell density, mechanical stretch, or mitogenic signals — the kinase cascade is suppressed, and unphosphorylated YAP/TAZ translocate to the nucleus, where they co-activate TEAD transcription factors to drive proliferation and survival genes. Dysregulation of this pathway, most often through YAP/TAZ hyperactivation, is a hallmark of multiple cancers.